Oxybuprocaine Action Pathway
Source: PathBank, through Pathway Commons. Organism: Homo sapiens.
Genes (36): ABCC8, ALG10B, ATP1A1, ATP1A2, ATP1A3, ATP1A4, ATP1B1, ATP1B2, ATP1B3, CACNA1A, CACNA1C, CACNA1G, CACNA1H, CACNA2D2, CACNB1, CHRNA4, CHRNB2, FXYD2, GRIN1, GRIN2A, GRIN3A, KCND2, KCNE2, KCNH2, KCNIP2, KCNQ2, KCNQ3, KCNQ4, KCNQ5, ORAI1, SCN10A, SCN1B, SCN5A, SNTA1, SNTB1, SNTB2
Small molecules (3): calcium(2+); potassium(1+); sodium(1+)
These relations were computed from reaction records, so a cited paper may support only one of the underlying steps.

Relations between its molecules:
Each of ABCC8, KCND2, KCNE2, KCNH2, KCNIP2 catalyses a step that precedes the step catalysed by ATP1A1, ATP1A2, ATP1A3, ATP1A4, ATP1B1, ATP1B2, ATP1B3, FXYD2 [PMID 2430951, 2477373, 2559024, 2838329, 8798450, 8918259 and 64 more].
ALG10B catalyses a step that precedes the step catalysed by ATP1A1, ATP1A2, ATP1A3, ATP1A4, ATP1B1, ATP1B2, ATP1B3, FXYD2.
Each of ATP1A1, ATP1A2, ATP1A3, ATP1A4, ATP1B1, ATP1B2, ATP1B3, FXYD2 catalyses a step that precedes the step catalysed by CHRNA4, CHRNB2, SCN10A, SCN1B, SCN5A [PMID 1309946, 1325650, 2430951, 2477373, 2559024, 2838329 and 51 more]; SNTA1, SNTB1, SNTB2.
Each of CHRNA4, CHRNB2 catalyses a step that precedes the step catalysed by ATP1A1, ATP1A2, ATP1A3, ATP1A4, ATP1B1, ATP1B2, ATP1B3, FXYD2 [PMID 1309946, 1325650, 2430951, 2477373, 2559024, 2838329 and 51 more].
Each of ABCC8, KCND2, KCNE2, KCNH2, KCNIP2 controls transport of the chemical potassium(1+) [PMID 9023774, 9230439, 9452476, 9831708, 10025409, 10219239 and 51 more].
ALG10B controls transport of the chemical potassium(1+).
Each of CACNA1A, CACNB1, GRIN1, GRIN2A, ORAI1 controls transport of the chemical calcium(2+) [PMID 1309948, 2457808, 2844759, 5961668, 6218823, 8107964 and 49 more].
Each of CACNA1C, CACNA2D2 controls transport of the chemical calcium(2+) [PMID 1309948, 2457808, 2844759, 5961668, 6218823, 7641683 and 63 more].
Each of CACNA1G, CACNA1H, GRIN3A, KCNQ2, KCNQ3, KCNQ4, KCNQ5 controls transport of the chemical calcium(2+).
Each of CHRNA4, CHRNB2 controls transport of the chemical sodium(1+) [PMID 1309946, 1325650, 7720699, 8626462, 8987816, 9037075 and 38 more]; potassium(1+); calcium(2+) [PMID 1309948, 2457808, 2844759, 5961668, 6218823, 8107964 and 49 more].
Each of SCN10A, SCN1B, SCN5A controls transport of the chemical sodium(1+) [PMID 1309946, 1325650, 7720699, 8626462, 8987816, 9037075 and 38 more].
Each of SNTA1, SNTB1, SNTB2 controls transport of the chemical sodium(1+).
Found in complexes with one another: ATP1A1, ATP1A2, ATP1A3, ATP1A4, ATP1B1, ATP1B2, ATP1B3, FXYD2 [PMID 14681455, 18075585, 19542013, 21228272, 25772291, 35803952 and 1 more].
Found in complexes with one another: CACNA1A, CACNA2D2, CACNB1.
Found in complexes with one another: GRIN1, GRIN2A, GRIN3A [PMID 14681455, 18184566, 19793963, 22246434, 24386575, 25556790 and 1 more].
Found in complexes with one another: CHRNA4, CHRNB2 [PMID 12202488].
Found in complexes with one another: KCND2, KCNIP2 [PMID 11747815, 14681455].
Found in complexes with one another: SCN10A, SCN1B.